ZDHHC7 regulates androgen receptor activity at plasma membrane (Human)
GO-CAM causal activity model. Organism: Homo sapiens.

Activities:
1. protein-cysteine S-palmitoyltransferase activity, enabled by ZDHHC7 [PMID 22031296]
   input: AR [PMID 22031296]
   occurs in: Golgi apparatus [PMID 16647879]
   part of: protein localization to plasma membrane (part of androgen receptor signaling pathway) [PMID 22031296]
   directly positively regulates (+) step 2 (AR nuclear receptor activity) [PMID 22031296]

2. nuclear receptor activity, enabled by AR [PMID 19244107]
   occurs in: nucleus [PMID 15572661]
   part of: androgen receptor signaling pathway [PMID 19886863]
   small-molecule activator (+): 17beta-hydroxy-5alpha-androstan-3-one

Gene products: AR, ZDHHC7